Hydrogen sulfide biosynthesis in Archaeoglobus fulgidus (strain ATCC 49558 / DSM 4304 / JCM 9628 / NBRC 100126 / VC-16)

Class: Sulfur metabolism

Sub-pathway: sulfite from sulfate
Step 1 of 3: Sulfate adenylyltransferase, gene sat (AF_1667), UniProt O28606, EC 2.7.7.4
  sulfate + ATP + H(+) = adenosine 5'-phosphosulfate + diphosphate [RHEA:18133]
Step 2 of 3: Probable adenylyl-sulfate kinase, gene cysC (AF_0288), UniProt O29953, EC 2.7.1.25
  adenosine 5'-phosphosulfate + ATP = 3'-phosphoadenylyl sulfate + ADP + H(+) [RHEA:24152]
  Function: Catalyzes the synthesis of activated sulfate.
